Possible Homo sapiens genes, matched automatically to the figure's text: LIF, LIFR, STAT3, ID1, MDM2

Caption: LIF binds to LIF receptor complex to activate the Stat3 signaling pathway. Stat3 transcriptionally induces inhibitor of DNA binding 1 (ID1), which can up-regulate MDM2, a key negative regulator of p53. The increased MDM2 levels promote p53 protein degradation, which leads to decreased p53 protein levels and reduced function in apoptosis. In turn, LIF promotes chemoresistance in human colorectal cancer cells.
Paper: LIF is a new p53 negative regulator. Juan Liu, et al. J Nat Sci. ;1(7):e131. PMC4493903, F1
Pathway figure: LIF is a new p53 negative regulator
